Text mining of the figure suggests these Homo sapiens genes: IGFBP3, IGF1R, IGF2R, IGF2BP1, IGF2BP2, IGF2BP3

Caption: Regulation of insulin-like growth factor signaling pathway by microRNAs in hepatocellular carcinoma. A schematic representation indicating the insulin-like growth factor (IGF) signaling pathway with its different members. MicroRNAs were shown to impact differentially IGF members. Some microRNAs induce the expression of their downstream IGF target (showed as an arrow), while others inhibit the expression of their downstream targets (showed as dash-ended line). Interestingly, some microRNAs showed an inhibitory effect on their downstream target directly as well as indirectly, such as miR-1275 and Let-7a.
Paper: Epigenetic regulation of insulin-like growth factor axis in hepatocellular carcinoma. Hend Mohamed El Tayebi, et al. World J Gastroenterol. 2016 Mar 7;22(9):2668-2677. PMC4777991, F1
Pathway figure: Regulation of insulin-like growth factor signaling pathway by microRNAs in hepatocellular carcinoma
